Reaction catalysed:
- an acyl-CoA + glycine = an N-acylglycine + CoA + H(+)
Rhea reactions: an acyl-CoA + glycine = an N-acylglycine + CoA + H(+) (RHEA:19869)
Pathways recorded on its proteins:
- Lipid metabolism (2)

Swiss-Prot proteins (11 in 5 organisms):
- Bos taurus (Bovine): GLYAT (Q2KIR7)
- Homo sapiens (Human): GLYAT (Q6IB77), GLYATL2 (Q8WU03), GLYATL3 (Q5SZD4)
- Mus musculus (Mouse): Gm4952 (Q5FW57), Glyat (Q91XE0), Glyatl3 (E9Q5L8), Keg1 (Q9DCY0)
- Pongo abelii (Sumatran orangutan) (Pongo pygmaeus abelii): GLYAT (Q5RFP0)
- Rattus norvegicus (Rat): Glyat (Q5PQT3), Keg1 (Q9Z2Y0)

This is EC 2.3.1.13, glycine N-acyltransferase.
Class: Transferases (EC 2.-.-.-) > Acyltransferases (EC 2.3.-.-) > Transferring groups other than amino-acyl groups (EC 2.3.1.-)
Comments:
- The CoA derivatives of a number of aliphatic and aromatic acids, but not phenylacetyl-CoA or (indol-3-yl)acetyl-CoA, can act as donor.
- Not identical with EC 2.3.1.68 or EC 2.3.1.71.
